Hydrogen sulfide biosynthesis in Chromohalobacter israelensis (strain ATCC BAA-138 / DSM 3043 / CIP 106854 / NCIMB 13768 / 1H11) (Chromohalobacter salexigens)

Class: Sulfur metabolism

Sub-pathway: sulfite from sulfate
Step 1 of 3: Sulfate adenylyltransferase subunit 2 1, gene cysD1 (Csal_1686), UniProt Q1QWX0, EC 2.7.7.4
  sulfate + ATP + H(+) = adenosine 5'-phosphosulfate + diphosphate [RHEA:18133]
  Evidence for the pathway: by sequence model
Step 1 of 3: Sulfate adenylyltransferase subunit 2 2, gene cysD2 (Csal_2553), UniProt Q1QUF8, EC 2.7.7.4
  sulfate + ATP + H(+) = adenosine 5'-phosphosulfate + diphosphate [RHEA:18133]
  Function: With CysN forms the ATP sulfurylase (ATPS) that catalyzes the adenylation of sulfate producing adenosine 5'-phosphosulfate (APS) and diphosphate, the first enzymatic step in sulfur assimilation pathway. APS synthesis involves the formation of a high-energy phosphoric-sulfuric acid anhydride bond driven by GTP hydrolysis by CysN coupled to ATP hydrolysis by CysD.
  Evidence for the pathway: by sequence model
Step 1 of 3: Sulfate adenylyltransferase subunit 1, gene cysN (Csal_2552), UniProt Q1QUF9, EC 2.7.7.4
  sulfate + ATP + H(+) = adenosine 5'-phosphosulfate + diphosphate [RHEA:18133]
  Evidence for the pathway: by sequence model

Sub-pathway: hydrogen sulfide from sulfite (NADPH route)
Step 1 of 1: Sulfite reductase [NADPH] hemoprotein beta-component, gene cysI (Csal_2695), UniProt Q1QU16, EC 1.8.1.2
  hydrogen sulfide + 3 NADP(+) + 3 H2O = sulfite + 3 NADPH + 4 H(+) [RHEA:13801]
  Cofactors: siroheme, [4Fe-4S] cluster
  Evidence for the pathway: by sequence model
